Fluorides
Homo sapiens, Comparative Toxicogenomics Database, MeSH D005459

Fluorides results in decreased expression of mRNA:
- CASP6, CCL1, CCL18, CCL19, CCL21, CCR1, CCR2, CD40LG, CIDEA, CIDEB, CXCR5, FASLG, IL10RB, IL11, IL13RA2, IL18R1, IL2, LTA, LTB, TANK, TGFA, TGFB1, TGFB3, TNF, TNFRSF14, TNFRSF25, TNFSF10, TNFSF8, TNFSF9, TRAF2, TRAF5 (PMID 19962721)
- CDKN2A (PMID 30259626)

Fluorides results in increased expression of protein:
- A1BG, APOE, C1S, HPX (PMID 25556215)
- ALPL, COL1A1, CTNNB1, GSK3B (PMID 30890376)
- CCND1, WNT9A (PMID 33982124)

Fluorides affects the expression of mRNA:
- ATF4, EIF2AK3, HSPA5, NFE2L2, TNFSF11, XBP1 (PMID 20709135)

Fluorides results in increased expression of mRNA:
- CCND1, WNT9A (PMID 33982124)
- RUNX2, TNFRSF11B (PMID 20709135)
- BIRC5 (PMID 19962721)

Fluorides affects the expression of protein:
- ALB, CST3, HAVCR1, SPP1 (PMID 29800643)

Fluorides results in decreased activity of protein:
- CAT (PMID 19652462)
- G6PD (PMID 19945446)

Fluorides results in decreased expression of protein:
- CDKN2A (PMID 30259626)
- DKK1 (PMID 30890376)

Fluorides results in increased methylation of promoter:
- CDKN2A (PMID 30259626)

Fluorides results in decreased expression of:
- MIRLET7C (PMID 33982124)

Fluorides results in increased phosphorylation of protein:
- NOS3 (PMID 21329685)

Interactions in context:
- SIRT3 protein affects the reaction [[Sodium Fluoride results in increased abundance of Fluorides] which results in increased expression of ALPL protein] (PMID 39012504)
- SOD2 protein affects the reaction [[Sodium Fluoride results in increased abundance of Fluorides] which results in increased expression of ALPL protein] (PMID 39012504)
- [Sodium Fluoride results in increased abundance of Fluorides] which results in increased expression of ALPL protein (PMID 39012504)
- SIRT3 protein inhibits the reaction [[Sodium Fluoride results in increased abundance of Fluorides] which results in decreased expression of ATP6 mRNA] (PMID 34780879)
- [Sodium Fluoride results in increased abundance of Fluorides] which results in decreased expression of ATP6 mRNA (PMID 34780879)
- BCHE gene mutant form inhibits the reaction [Fluorides results in decreased activity of BCHE protein] (PMID 7205429, 7205429)
- BCHE gene mutant form results in decreased susceptibility to Fluorides (PMID 5365519)
- [Arsenic co-treated with Fluorides] results in decreased expression of BIRC3 mRNA (PMID 19962721)
- [Arsenic co-treated with Fluorides] results in increased expression of BIRC5 mRNA (PMID 19962721)
- [Arsenic co-treated with Fluorides] results in decreased expression of BLK mRNA (PMID 19962721)
- [Arsenic co-treated with Fluorides] results in decreased expression of CASP6 mRNA (PMID 19962721)
- Fluorides promotes the reaction [Selenium results in increased activity of CAT protein] (PMID 19652462)
- Selenium inhibits the reaction [Fluorides results in decreased activity of CAT protein] (PMID 19652462)
- [Arsenic co-treated with Fluorides] results in decreased expression of CCL1 mRNA (PMID 19962721)
- [Arsenic co-treated with Fluorides] results in decreased expression of CCL18 mRNA (PMID 19962721)
- [Arsenic co-treated with Fluorides] results in decreased expression of CCL19 mRNA (PMID 19962721)
- [Arsenic co-treated with Fluorides] results in decreased expression of CCL21 mRNA (PMID 19962721)
- [Arsenic co-treated with Fluorides] results in decreased expression of CCR1 mRNA (PMID 19962721)
- [Arsenic co-treated with Fluorides] results in decreased expression of CCR2 mRNA (PMID 19962721)
- [Arsenic co-treated with Fluorides] results in increased expression of CD40 mRNA (PMID 19962721)
- [Arsenic co-treated with Fluorides] results in increased expression of CD40 protein (PMID 19962721)
- [Arsenic co-treated with Fluorides] results in decreased expression of CD40LG mRNA (PMID 19962721)
- [Arsenic co-treated with Fluorides] results in decreased expression of CD40LG protein (PMID 19962721)
- [Arsenic co-treated with Fluorides] results in decreased expression of CIDEA mRNA (PMID 19962721)
- [Arsenic co-treated with Fluorides] results in decreased expression of CIDEB mRNA (PMID 19962721)
- SIRT3 protein affects the reaction [[Sodium Fluoride results in increased abundance of Fluorides] which results in increased expression of COL1A1 protein] (PMID 39012504)
- [Sodium Fluoride results in increased abundance of Fluorides] which results in increased expression of COL1A1 protein (PMID 39012504)
- COMT protein SNP results in increased susceptibility to Fluorides (PMID 25556215)
- SIRT3 protein inhibits the reaction [[Sodium Fluoride results in increased abundance of Fluorides] which results in decreased expression of COX1 mRNA] (PMID 34780879)
- [Sodium Fluoride results in increased abundance of Fluorides] which results in decreased expression of COX1 mRNA (PMID 34780879)
- Fluorides inhibits the reaction [Arsenic results in decreased expression of CXCL5 mRNA] (PMID 19962721)
- [Arsenic co-treated with Fluorides] results in decreased expression of CXCR5 mRNA (PMID 19962721)
- SIRT3 protein inhibits the reaction [[Sodium Fluoride results in increased abundance of Fluorides] which results in decreased expression of CYTB mRNA] (PMID 34780879)
- [Sodium Fluoride results in increased abundance of Fluorides] which results in decreased expression of CYTB mRNA (PMID 34780879)
- [Arsenic co-treated with Fluorides] results in decreased expression of DFFA mRNA (PMID 19962721)
- [Arsenic co-treated with Fluorides] results in decreased expression of DFFB mRNA (PMID 19962721)
- [Arsenic co-treated with Fluorides] results in decreased expression of FASLG mRNA (PMID 19962721)
- SIRT3 protein inhibits the reaction [[Sodium Fluoride results in increased abundance of Fluorides] which results in increased acetylation of FOXO3 protein] (PMID 34780879)
- [Sodium Fluoride results in increased abundance of Fluorides] which results in increased acetylation of FOXO3 protein (PMID 34780879)
- GSK3B affects the susceptibility to [Fluorides co-treated with Arsenic] (PMID 30890376)
- Fluorides promotes the reaction [Selenium results in increased expression of HSPA1A protein] (PMID 19652462)
- [Selenium co-treated with Fluorides] results in increased expression of HSPA1A mRNA (PMID 19652462)
- SIRT3 protein inhibits the reaction [[Sodium Fluoride results in increased abundance of Fluorides] which results in decreased activity of IDH2 protein] (PMID 34780879)
- [Sodium Fluoride results in increased abundance of Fluorides] which results in decreased activity of IDH2 protein (PMID 34780879)
- [Arsenic co-treated with Fluorides] results in decreased expression of IL10RB mRNA (PMID 19962721)
- [Arsenic co-treated with Fluorides] results in increased expression of IL11 mRNA (PMID 19962721)
- [Arsenic co-treated with Fluorides] results in decreased expression of IL13RA2 mRNA (PMID 19962721)
- [Arsenic co-treated with Fluorides] results in decreased expression of IL18R1 mRNA (PMID 19962721)
- [Arsenic co-treated with Fluorides] results in decreased expression of IL2RA mRNA (PMID 19962721)
- [Arsenic co-treated with Fluorides] results in decreased expression of LTA mRNA (PMID 19962721)
- [Arsenic co-treated with Fluorides] results in decreased expression of LTB mRNA (PMID 19962721)
- SIRT3 protein inhibits the reaction [[Sodium Fluoride results in increased abundance of Fluorides] which results in decreased expression of ND2 mRNA] (PMID 34780879)
- [Sodium Fluoride results in increased abundance of Fluorides] which results in decreased expression of ND2 mRNA (PMID 34780879)
- SIRT3 protein inhibits the reaction [[Sodium Fluoride results in increased abundance of Fluorides] which results in decreased expression of ND5 mRNA] (PMID 34780879)
- [Sodium Fluoride results in increased abundance of Fluorides] which results in decreased expression of ND5 mRNA (PMID 34780879)
- Fluorides inhibits the reaction [Magnesium Chloride results in increased activity of NUDT9 protein] (PMID 16860484)
- Fluorides inhibits the reaction [Magnesium results in increased activity of NUDT9 protein] (PMID 16860484)
- SIRT3 protein affects the reaction [[Sodium Fluoride results in increased abundance of Fluorides] which results in increased expression of RUNX2 protein] (PMID 39012504)
- SOD2 protein affects the reaction [[Sodium Fluoride results in increased abundance of Fluorides] which results in increased expression of RUNX2 protein] (PMID 39012504)
- [Sodium Fluoride results in increased abundance of Fluorides] which results in increased expression of RUNX2 mRNA (PMID 39012504)
- [Sodium Fluoride results in increased abundance of Fluorides] which results in increased expression of RUNX2 protein (PMID 39012504)
- SIRT3 protein affects the reaction [[Sodium Fluoride results in increased abundance of Fluorides] which results in decreased acetylation of SOD2 protein] (PMID 39012504)
- SIRT3 protein affects the reaction [[Sodium Fluoride results in increased abundance of Fluorides] which results in increased expression of SOD2 mRNA] (PMID 39012504)
- SIRT3 protein affects the reaction [[Sodium Fluoride results in increased abundance of Fluorides] which results in increased expression of SOD2 protein] (PMID 39012504)
- SIRT3 protein inhibits the reaction [[Sodium Fluoride results in increased abundance of Fluorides] which results in decreased activity of and results in increased acetylation of SOD2 protein] (PMID 34780879)
- [Sodium Fluoride results in increased abundance of Fluorides] which results in decreased expression of SIRT3 protein (PMID 34780879)
- [Sodium Fluoride results in increased abundance of Fluorides] which results in increased expression of SIRT3 protein (PMID 39012504)
- [Sodium Fluoride results in increased abundance of Fluorides] which results in decreased acetylation of SOD2 protein (PMID 39012504)
- [Sodium Fluoride results in increased abundance of Fluorides] which results in decreased activity of and results in increased acetylation of SOD2 protein (PMID 34780879)
- [Sodium Fluoride results in increased abundance of Fluorides] which results in increased expression of and results in increased activity of SOD2 protein (PMID 39012504)
- [Sodium Fluoride results in increased abundance of Fluorides] which results in increased expression of SOD2 mRNA (PMID 39012504)
- [Arsenic co-treated with Fluorides] results in decreased expression of TANK mRNA (PMID 19962721)
- [Arsenic co-treated with Fluorides] results in decreased expression of TGFA mRNA (PMID 19962721)
- [Arsenic co-treated with Fluorides] results in decreased expression of TGFB1 mRNA (PMID 19962721)
- [Arsenic co-treated with Fluorides] results in decreased expression of TGFB3 mRNA (PMID 19962721)
- [Arsenic co-treated with Fluorides] results in decreased expression of TNF mRNA (PMID 19962721)
- [Arsenic co-treated with Fluorides] results in increased expression of TNFRSF10B mRNA (PMID 19962721)
- [Arsenic co-treated with Fluorides] results in decreased expression of TNFRSF14 mRNA (PMID 19962721)
- [Arsenic co-treated with Fluorides] results in decreased expression of TNFRSF25 mRNA (PMID 19962721)
- [Arsenic co-treated with Fluorides] results in decreased expression of TNFSF10 mRNA (PMID 19962721)
- [Arsenic co-treated with Fluorides] results in decreased expression of TNFSF11 mRNA (PMID 19962721)
- [Arsenic co-treated with Fluorides] results in decreased expression of TNFSF8 mRNA (PMID 19962721)
- [Arsenic co-treated with Fluorides] results in decreased expression of TNFSF9 mRNA (PMID 19962721)
- [Arsenic co-treated with Fluorides] results in decreased expression of TRAF2 mRNA (PMID 19962721)
- [Arsenic co-treated with Fluorides] results in decreased expression of TRAF5 mRNA (PMID 19962721)
- [Arsenic co-treated with Fluorides] results in increased expression of XIAP mRNA (PMID 19962721)

Effects on cell and tissue processes:
- Fluorides results in increased aerobic respiration, in Lung, Cell Line, Tumor (PMID 25086087)
- [Sodium Fluoride results in increased abundance of Fluorides] which results in increased alkaline phosphatase activity, in Bone and Bones, Cell Line, Tumor, Extracellular Fluid (PMID 39012504)
- SIRT3 protein inhibits the reaction [[[Sodium Fluoride results in increased abundance of Fluorides] which affects ATP metabolic process] which results in decreased abundance of Adenosine Triphosphate], in Neurons, Cell Line, Tumor, Mitochondria (PMID 34780879)
- [Sodium Fluoride results in increased abundance of Fluorides] which affects ATP metabolic process, in Neurons, Cell Line, Tumor, Mitochondria (PMID 34780879)
- [[Sodium Fluoride results in increased abundance of Fluorides] which affects ATP metabolic process] which results in decreased abundance of Adenosine Triphosphate, in Neurons, Cell Line, Tumor, Mitochondria (PMID 34780879)
- [theaflavin-3,3'-digallate affects cellular response to fluoride] which results in decreased uptake of Fluorides, in Intestine, Small, Epithelial Cells, Cell Line (PMID 37433353)
- [theaflavin affects cellular response to fluoride] which results in decreased uptake of Fluorides, in Intestine, Small, Epithelial Cells, Cell Line (PMID 37433353)
- [theaflavine gallate analog affects cellular response to fluoride] which results in decreased uptake of Fluorides, in Intestine, Small, Epithelial Cells, Cell Line (PMID 37433353)
- [COMT protein SNP results in increased susceptibility to Fluorides] which results in decreased cognition, in Brain (PMID 25556215)
- Fluorides affects cognition, in Brain (PMID 34098334)
- Fluorides results in decreased cognition, in Brain (PMID 17450237, 31743803, 34051202)
- Fluorides affects gene expression, in Blood (PMID 19652462)
- Fluorides results in decreased glomerular filtration, in Kidney (PMID 31402058)
- SIRT3 protein inhibits the reaction [[Sodium Fluoride results in increased abundance of Fluorides] which results in decreased glutathione peroxidase activity], in Neurons, Cell Line, Tumor (PMID 34780879)
- [Sodium Fluoride results in increased abundance of Fluorides] which results in decreased glutathione peroxidase activity, in Neurons, Cell Line, Tumor (PMID 34780879)
- Fluorides results in decreased glycolytic process, in Lung, Cell Line, Tumor (PMID 25086087)
- [Fluorides results in decreased glycolytic process] which results in decreased secretion of Lactic Acid, in Lung, Cell Line, Tumor (PMID 25086087)
- Fluorides affects metabolic process, in Cardiovascular System (PMID 31726363)
- SIRT3 protein inhibits the reaction [[Sodium Fluoride results in increased abundance of Fluorides] which results in decreased NADH dehydrogenase (ubiquinone) activity], in Neurons, Cell Line, Tumor, Mitochondria (PMID 34780879)
- [Sodium Fluoride results in increased abundance of Fluorides] which results in decreased NADH dehydrogenase (ubiquinone) activity, in Neurons, Cell Line, Tumor, Mitochondria (PMID 34780879)
- SIRT3 protein affects the reaction [[[Sodium Fluoride results in increased abundance of Fluorides] which affects reactive oxygen species metabolic process] which affects the abundance of Reactive Oxygen Species], in Bone and Bones, Cell Line, Tumor, Mitochondria (PMID 39012504)
- SIRT3 protein affects the reaction [[[Sodium Fluoride results in increased abundance of Fluorides] which affects reactive oxygen species metabolic process] which affects the abundance of Reactive Oxygen Species], in Bone and Bones, Cell Line, Tumor, Intracellular Space (PMID 39012504)
- SIRT3 protein inhibits the reaction [[[Sodium Fluoride results in increased abundance of Fluorides] which affects reactive oxygen species metabolic process] which results in increased abundance of Reactive Oxygen Species], in Neurons, Cell Line, Tumor, Mitochondria (PMID 34780879)
- SOD2 protein affects the reaction [[[Sodium Fluoride results in increased abundance of Fluorides] which affects reactive oxygen species metabolic process] which affects the abundance of Reactive Oxygen Species], in Bone and Bones, Cell Line, Tumor, Mitochondria (PMID 39012504)
- SOD2 protein affects the reaction [[[Sodium Fluoride results in increased abundance of Fluorides] which affects reactive oxygen species metabolic process] which affects the abundance of Reactive Oxygen Species], in Bone and Bones, Cell Line, Tumor, Intracellular Space (PMID 39012504)
- [Sodium Fluoride results in increased abundance of Fluorides] which affects reactive oxygen species metabolic process, in Neurons, Cell Line, Tumor, Mitochondria (PMID 34780879)
- [Sodium Fluoride results in increased abundance of Fluorides] which affects reactive oxygen species metabolic process, in Bone and Bones, Cell Line, Tumor (PMID 39012504)
- [[Sodium Fluoride results in increased abundance of Fluorides] which affects reactive oxygen species metabolic process] which affects the abundance of Reactive Oxygen Species, in Bone and Bones, Cell Line, Tumor, Mitochondria (PMID 39012504)
- [[Sodium Fluoride results in increased abundance of Fluorides] which affects reactive oxygen species metabolic process] which affects the abundance of Reactive Oxygen Species, in Bone and Bones, Cell Line, Tumor, Intracellular Space (PMID 39012504)
- [[Sodium Fluoride results in increased abundance of Fluorides] which affects reactive oxygen species metabolic process] which results in increased abundance of Reactive Oxygen Species, in Neurons, Cell Line, Tumor, Mitochondria (PMID 34780879)
- Fluorides affects regulation of glomerular filtration, in Serum (PMID 29800643)
- SIRT3 protein inhibits the reaction [[Sodium Fluoride results in increased abundance of Fluorides] which affects regulation of mitochondrial membrane potential], in Neurons, Cell Line, Tumor, Mitochondria (PMID 34780879)
- [Sodium Fluoride results in increased abundance of Fluorides] which affects regulation of mitochondrial membrane potential, in Neurons, Cell Line, Tumor, Mitochondria (PMID 34780879)
- Fluorides affects sleep, in Body Regions (PMID 33602214)
